CASQ2 (Homo sapiens): relations recorded in Comparative Toxicogenomics Database
Pathway Commons computed the links between genes from records about chemicals. Many just mean that two genes share a chemical or a treatment in the cited papers.

CASQ2 has its expression controlled by ESR2 [PMID 20404318]; NOG [PMID 27188386].
CASQ2 is affected by 17beta-estradiol [PMID 20404318]; 2,3,7,8-tetrachlorodibenzodioxine [PMID 20106945, 21632981]; 2-palmitoylglycerol [PMID 37199045]; Arsenic [PMID 25304211]; CGP 52608 [PMID 28238834]; amphotericin B [PMID 28534445]; cyclosporin A [PMID 27989131]; dexamethasone [PMID 34742744]; dorsomorphin [PMID 27188386]; doxorubicin [PMID 28940058, 29803840, 30031762]; etoposide [PMID 29397400]; nickel atom [PMID 24768652, 25583101]; sodium arsenite [PMID 34032870]; sunitinib [PMID 31533062]; triclosan [PMID 30510588]; valproic acid [PMID 23179753, 26272509, 27188386, 29154799].
CASQ2 is in a complex with RORA.